MNXR158826: Dihydrolipoyl Dehydrogenase

Reaction: NADH + (R)-lipoate = (R)-dihydrolipoamide + NAD(+)
Not balanced or not checked.

The same reaction in each source database:
- BiGG HMR_6397 (Dihydrolipoyl Dehydrogenase): Nicotinamide adenine dinucleotide + Dihydrolipoamide C8H17NOS2 = H+ + Lipoate + Nicotinamide adenine dinucleotide - reduced
- VMH HMR_6397: h + Nicotinamide adenine dinucleotide - reduced + lipoate => Nicotinamide adenine dinucleotide + dihydrolipoamide
